7,8-dihydroxy-3,4,15-triacetoxyscirpenol (cpd33745) in ModelSEED biochemistry

formula C21H28O10, charge 0, mass 440.446; SMILES CC(=O)OC[C@]12[C@H](O)[C@H](O)C(C)=C[C@H]1O[C@@H]1[C@H](OC(C)=O)[C@@H](OC(C)=O)[C@@]2(C)[C@]12CO2; InChIKey URJKZBKWIWMEQI-IGZVRCDWSA-N

Synonyms: 7,8-dihydroxy-TAS; 7,8-dihydroxydiacetoxyscirpenol

MetaCyc CPD-18424

Formed in:
- 2 O2 + 2 Reduced flavin + 3,4,15-triacetoxyscirpenol <=> 2 H2O + 2 H+ + 2 Flavin + 7,8-dihydroxy-3,4,15-triacetoxyscirpenol (rxn43534)
Consumed in:
- 7,8-dihydroxy-3,4,15-triacetoxyscirpenol <=> 2 H+ + 3,4,15-triacetyl-nivalenol (rxn46005)